Ergothioneine biosynthetic pathway in fungi
Biosynthetic ability of diverse basidiomycetous yeast strains to produce the natural antioxidant ergothioneine. Shun Sato, et al. AMB Express. 2024;14(NA). PMC10858013, S1

Ergothioneine biosynthetic pathway in fungi. SAM, S-adenosylmethionine; SAH, S-adenosyl-l-homocysteine
